SynGO synapse annotation of Nsmf
GO-CAM causal activity model. Organism: Rattus norvegicus.
Rationale: Jacob was found as an interaction partner of the postsynaptic calcium sensor caldendrin. By immuno-EM localization it was found in postsynaptic spines (in addition to dendrites).. Experimental description: Low-magnification photograph of a rat brain coronal section through the forebrain (legend to fig. 2; p. 0288)
Gene products: Nsmf

Annotated activities:
1. activity of Nsmf [electron microscopy, immunodetection assay: PMID 18303947]
   occurs in: postsynapse (part of glutamatergic synapse (part of neocortex)) [PMID 18303947]